Dynamic regulation of P2X4 receptors in microglia
Brain-Derived Neurotrophic Factor from Microglia: A Molecular Substrate for Neuropathic Pain. Tuan Trang, et al. Neuron Glia Biol. ;7(1):99-108. PMC3748035, Figure 1

Dynamic regulation of P2X4 receptors in microglia. Microglia in the physiological CNS actively monitor their surrounding environment for potential stimuli that threaten homeostasis. In response to peripheral nerve injury spinal microglia upregulate expression of P2X4 receptors, which normally are expressed at low levels in the ‘resting/surveillance state.’ Upregulation of P2X4 receptors is a critical mechanistic step through which spinal microglia signal to neurons in the spinal dorsal horn to cause neuropathic pain. Activation of P2X4 receptors initiates the p38 MAPK-BDNF-KCC2 signalling cascade to cause aberrant nociceptive output that underlies pain hypersensitivity characterized by hyperalgesia, allodynia, and spontaneous pain. Molecules released from injured neurons, such as the chemokines CCL2 and CCL21, as well as the cytokine IFN-γ, increase P2X4 receptor expression in microglia. The fibronectin-Lyn kinase signalling cascade and tryptase released from mast cells have also been found to upregulate P2X4 receptors in microglia. Thus, the P2X4 receptor and the components of its signalling pathway have emerged as a core mechanism through which spinal microglia contribute to neuropathic pain.

Possible Homo sapiens genes, matched automatically to the figure's text: IFNG, C2, BDNF, SNAR-E
